RDN25-2 (SGD:S000006485)
Organism: Saccharomyces cerevisiae S288C
Type: Gene Ontology causal activity model

Annotated activities:
- RDN25-2 acts in translational elongation [mutant phenotype: PMID 26824023]
- RDN25-2 acts in regulation of translational fidelity [mutant phenotype: PMID 8608449]
- RDN25-2 acts in protein folding [direct assay: PMID 23673663]
- RDN25-2 acts in translational initiation [mutant phenotype: PMID 26824023]
- RDN25-2 has structural constituent of ribosome [author statement supported by traceable reference: PMID 10690410]
Other statements:
- RDN25-2 (part of cytosolic large ribosomal subunit) [author statement supported by traceable reference: PMID 10690410]